Ligand: cromakalim
Type: synthetic organic

Targets:
1. Kir6.1 [KCNJ8] (activator, non-selective; human)
2. Kir6.2 [Kcnj11] (activator, agonist, non-selective; mouse; PMID 8630239)
3. Kv1.7 [Kcna7] (channel blocker; pIC50 3.3; mouse; PMID 9488722)
4. Kv3.1 [Kcnc1] (channel blocker; pIC50 3.6; mouse; PMID 7517498)